MNXR201901: reaction in the MetaNetX namespace

Reaction: reduced [NADPH--hemoprotein reductase] (MNXM1090405) + genkwanin (MNXM54871) + O2 (MNXM735438) = oxidized [NADPH--hemoprotein reductase] (MNXM1090406) + scutellarein 7-methyl ether (MNXM82481) + H2O (WATER)
Not balanced or not checked.

The same reaction in each source database:
- Rhea 73427: genkwanin + reduced [NADPH--hemoprotein reductase] + O2 = scutellarein 7-methyl ether + oxidized [NADPH--hemoprotein reductase] + H2O
